EC 2.7.1.102: hamamelose kinase

Reaction catalysed:
- D-hamamelose + ATP = D-hamamelose 2'-phosphate + ADP + H(+)
Comments:
- Also acts, more slowly, on D-hamamelitol.
Class: Transferases (EC 2.-.-.-) > Transferring phosphorus-containing groups (EC 2.7.-.-) > Phosphotransferases with an alcohol group as acceptor (EC 2.7.1.-)
Rhea reactions: D-hamamelose + ATP = D-hamamelose 2'-phosphate + ADP + H(+) (RHEA:22796)
